Organism: Aeropyrum pernix (strain ATCC 700893 / DSM 11879 / JCM 9820 / NBRC 100138 / K1)

Sub-pathway: GMP from XMP (L-Gln route)
Step 1 of 1: GMP synthase [glutamine-hydrolyzing], gene guaA (APE_2452), UniProt Q9Y933, EC 6.3.5.2
  XMP + L-glutamine + ATP + H2O = GMP + L-glutamate + AMP + diphosphate + 2 H(+) [RHEA:11680]
  Function: Catalyzes the synthesis of GMP from XMP.

Pathway: GMP biosynthesis (purine metabolism) in Aeropyrum pernix (strain ATCC 700893 / DSM 11879 / JCM 9820 / NBRC 100138 / K1).
